SBML model, repository lialiosd/Insilico_chondro: Virtual chondrocyte - GRN layer (part 2 of 2)

Comprehensive regulatory network of chondrocyte differentiation. The focus is on articular cartilage and osteoarthritis: growth plate network was used as a starting point and was extended to articular cartilage chondrocyte. The full regulatory network is composed of 2 layers: (1) the protein signalling pathways (from growth factors to the transcription factors) and (2) the gene regulatory network (transcription factors regulating the gene that code for the upstream proteins). This version corresponds to the part (2) gene regulatory network.
Lesage 2022 - The virtual chondrocyte: articular chondrocyte regulatory network - GRN layer
This model is described in the article:
An integrated in silico-in vitro approach for identification of therapeutic drug targets for osteoarthritis - preprint
Raphaëlle Lesage, Mauricio N. Ferrao Blanco, Roberto Narcisi, Tim Welting, Gerjo J.V.M. van Osch, Liesbet Geris
bioRxiv 2021.09.27.461207
Abstract:
BACKGROUND:Without the availability of disease-modifying drugs, there is an unmet therapeutic need for osteoarthritic patients. During osteoarthritis, the homeostasis of articular chondrocytes is dysregulated and a phenotypical transition called hypertrophy occurs, leading to cartilage degeneration. Targeting this phenotypic transition has emerged as a potential therapeutic strategy. Chondrocyte phenotype maintenance and switch are controlled by an intricate network of intracellular factors, each influenced by a myriad of feedback mechanisms, making it challenging to intuitively predict treatments outcomes, while in silico modeling can help unravel that complexity. In this study, we aim to develop a virtual articular chondrocyte to guide experiments in order to rationalize the identification of potential drug targets via screening of combination therapies through computational modeling and simulations. RESULTS: We developed a signal transduction network model using knowledge-based and data-driven (machine learning) modelling technologies. The in silico high-throughput screening of (pairwise) perturbations operated with that network model highlighted conditions potentially affecting the hypertrophic switch. A selection of promising combinations were further tested in a murine cell line and primary human chondrocytes, which notably highlighted a previously unreported synergistic effect between the Protein Kinase A and the Fibroblast Growth Factor Receptor 1. CONCLUSION: Here, we provide a virtual articular chondrocyte in the form of a signal transduction interactive knowledge base and of an executable computational model. Our in silico-in vitro strategy opens new routes for developing osteoarthritis targeting therapies by refining the early stages of drug targets discovery.

- Msx2: symbol S_45; initial 0; levels 0-1. mesh-less homeobox 2 (Msx2) Synonym: hox8. MGI:97169, NCBI gene:17702 Variation of Msx2 expression was shown to be associated with osteoarthritis mesh-less 2 (Msx2) is expressed in resting and proliferating chondrocytes. Msx2−/− mice show, in addition to other phenotypes, defects in both endochondral and intramembranous ossification Msx2 is an homeobox protein. Homeobox proteins are transcription factors that direct proper development by regulating specific temporal and spatial patterns of gene expression
- R-Smad: symbol S_46; initial 0; levels 0-1. Smad3/5/9. E.g. Smad5: MGI:1328787, NCBI gene:17129 receptor-activated Smads (R-smad) are activated when BMP binds to its membranar receptor and they associate with Smad4 to form the Smad-complex, which has a transcriptional activity in the nucleus and transduces BMP signal. R-smads are Smad3/5/8 in human and Smad3/5/8 in mouse.
- TAK1: symbol S_47; initial 0; levels 0-1; fixed. TGF-β-activating kinase (TAK1 or Map3k7). MGI:1346877. NCBI Gene: 26409 After binding to membrane receptors (e.g. Toll-like receptors for Il-B), a kinases phosphorylation cascade takes place involving IRAK and TGF-β-activating kinase (TAK1), this linear transduction is summarized under the node TAK1 in the model Downstream of TAK1, pro-inflammatory stimuli are transduced via different pathways involving p38, ERK1/2, JNK and Nf-kB Pro-inflammatory cytokine pathways converge towards the activaction of TAK1 (via IRAK and other intermediraies not represented here) TAK1 is activated by cascades of
- Smad3: symbol S_48; initial 0; levels 0-1; fixed. The TGF-beta/Smad3 axis promotes pro-anabolic signals and tend to prevent chondrocyte hypertrophy. One of the mode of action might the recruitment of HDAC4 deacetylase to limit Runx2 transcriptional activity Smad3: MGI:1201674, NCBI gene: 17127 Dysregulation of Smad3 signal might be involved in both onset and progression of OA. Smad3−/− mice gradually developed an end-stage OA phenotype Smad3 transduce TGF-beta signal in chondrocyte Smad3/Smad2 transduce TGFβ signal in chondrocyte. In presence of TGFβ, Smad3 complexes with co-Smad4 and translocate in the nucleus where it has a transcriptional
- Smad7: symbol S_49; initial 0; levels 0-1. Inhibitory Smads are Smad6 and Smad7. Smad7 inhbits BMPs and TGF-βs signal in multiple ways: preventing R-Smad nuclei translocation, competitively binding with type I receptor to prevent R-Smad phosphorylation, and promoting R-smads or receptor degradation by recruiting E3 ubiquitin ligases Smurf1/2 Inhibitory Smad. MGI:1100518, NCBI gene:17131 Conditional-overexpression of Smad7 in MSC or stage-specific chondrocytes results in defective mesenchymal condensation, chondrocyte proliferation and chondrocyte maturation, respectively TGF-β superfamily ligands can induce expression of the I-Smads, s
- Nkx3.2: symbol S_50; initial 0; levels 0-1. NK3 homeobox 2 (nkx3-2), also called Bapx1: MGI:108015, NCBI gene: 12020 Nkx3.2 is an homeobox protein, therefore it has a transcriptional activity. It is strongly involved int he process of endochondral ossification. It notably act concomitantly with Sox9 to repress the expression of Runx2. It is a negative regulator of chondrocyte maturation Overexpression of Nkx3.2 promotes and inhibition of Nkx3.2 suppresses chondrogenic differentiation. It promotes Col-II and GAG epxression.
- Infl. cytokines: symbol S_51; initial 0; levels 0-1. Several pro-inflammatory cytokines can be senses by chondrocytes and activate downstream pathways, this node represent typical cytokines such as IL-1 aof TNF-alpha with generic pro-inflammatory pathways without making distinctions for the subtility of each kind of pro-inflammatory cytokines Pro-inflammatory cytokines such as interleukin-1β (IL-1B) or TNF-α (TNF-alpha) Even though osteoarthrtis is not a typical inflammatory disease (low synovitis grade), several pro-inflammatory pathways are overactivated in that disease and play an important role cartilage physiology Pro-inflammatory cytokines
- Elk1: symbol S_52; initial 0; levels 0-1; fixed. These transcription factors regulate numerous target genes alone or in collaboration with other factors Ets1, the founding member of the Ets transcription factor family is involved in several developmental processes. It also controls expression of cytokine and chemokine genes (Uniprot). Ets Familly (Elk1) NCBI Gene: 13712 / (Ets1) MGI:95455, NCBI gene: 23871 They are transcription factors acting downstream of MAPK signalling. In particular they are activated by ERK1/2 For instance Elk-1 (NCBI Gene: 13712) is part of the Ets familly of transcription factors and transduces signals downtsream of
- JNK: symbol S_53; initial 0; levels 0-1; fixed. c-Jun N-terminal kinase (JNK) or mitogen-activated protein kinase 8 (Mapk8). MGI:1346861. NCBI Gene: 26419 It is a signaling kinase protein transducing signals in the MAPK signalling pathways together with ERK1/3 and p38. It stands at the end of the cascade to phosphorylate and thereby activate various transcription factors. It is involved in the transduction of pro-inflammatory signals and the downstream transcriptional effectors represented in the model are Elk1/Ets and ATF2
- R_inflam: symbol S_54; initial 0; levels 0-1. Receptor of inflammatory cytokines, e.g: Toll-like receptors for IL-beta or TNA-alpha Most Pro-inflammatory cytokine activated pathways converge in the activation of the TAK1 kinase. This kinase is able to subsequently activate several pathways including ERK1/2/MAPK and NfkB related pathway. TAK1 unlock NfkB transcriptional activity via inhibtion of IkBa, a NfkB specific inhibitor. Downstream target genes include ECM degrading enzymes (e.g. ADMATS5, MMP13) but gene coding for pro-inflammatory cytokines, which constitute a feedforward loop.
- NFkB: symbol S_55; initial 0; levels 0-1; fixed. NfkB is central in the intracellular transduction on pro-inflammatory signals. Nuclear factor of kappa light polypeptide gene enhancer in B cells (NFkb1 or p50: MGI:97312 , NCBI gene:18033) / (Rela/p65 : NCBI: 19697) NF-kappa-B is a homo- or heterodimeric complex formed by the Rel-like domain-containing proteins RELA/p65, RELB, NFKB1/p105, NFKB1/p50, REL and NFKB2/p52 NF-κB regulates the expression of many cytokines and chemokines, adhesion molecules, inflammatory mediators, and several matrix degrading enzymes NfkB is involved in the pathophysiology of osteoarthritis Nfkb is activated followi
- SOCS: symbol S_56; initial 0; levels 0-1. Suppressors of cytokine signaling -1 (Socs1). MGI:1354910, NCBI Gene: 12703 SOCS are soluble inhibitors of pro-inflammatory cytokines receptors, they prevent the downstream phosphorylation cascades. They also negatively regulate the JAK/STAT pathway during osteoarthritis
- PTHrP: symbol S_57; initial 0; levels 0-1. Pthlh, parathyroid hormone-like peptide, MGI:97800, NCBI gene:19227 Pathway Summary: PTHrP is a secreted factor that signals through PPR to activate PKA, Ca2+ transients and PKC pathways. Activation of the PTH/PTHrP receptor leads to activation of multiple G proteins. The activation of Gs leads to subsequent activation of adenylate cyclase and generation of cyclic AMP (cAMP). cAMP will then activate PKA, which will in turn phosphorylate Sox9, greatly increasing its activity. PTHrP/PThrP receptor signalling breaks down hypertophy in chondrocytes and are involved in a Ihh/PthrP feedback loop con
- GSK3beta: symbol S_58; initial 0; levels 0-1; fixed. Glycogen synthase kinase 3 beta is is a multifunctional serine/threonine kinase found in all eukaryotes. It is involved in several cellular signalling pathways where it controls activity of downtream factors including transcription factors Proxy for free GSK3beta (= GSK3B not included in Destruction complex). So it represent the activity of GSK3beta in other signalling parhway than the Wnt/Bcat one. MGI:1861437, NCBI gene: 56637 MGI:1861437, NCBI gene: 56637
- PI3K: symbol S_59; initial 0; levels 0-1. The PI3K pathway control hypetrophic differentiation during endochondral ossification. PI3K inhibition reduces the length of the proliferating and particularly of the hypertrophic zone Phosphatidylinositol 3-kinase (pi3kr1). MGI:97583, NCBI gene: 18708 the Pi3k/Akt axis lies at the crossroad of several pathways hence it potential dual role, depending on the cellular context and environement. For instance, pro-inflammatoiry cytokines, produced during OA, are able to activate that axis. The Pi3K/Akt axis integrates signals from pro-catabolic and pro-anabolic stimuli and regulates seemingly oppos
- TGF-beta: symbol S_60; initial 0; levels 0-1. TGF-beta plays a key role in chondrocyte hypertophy and cartilage homeostasis. Modification of this pathway may lead to osteoarthritis and it is claimed to be a potential way of action for candidate drugs. Downstream effects depend on the receptors ALK1/ALK5 ratio, which changes with ageing and in OA Transforming growth factor, beta (e.g. Tgfb1): MGI:98725, NCBI gene: 21803 By binding to different receptors of the activin-receptor like kinase (ALK) family, TGFβ induces intracellular carboxy-terminal (C-terminal) phosphorylation of receptor-regulated Smad (R-Smad) proteins. The type of activate

Logical rules
- FOXO: level 1 if S_48 = 1; otherwise 0
   inputs: NFkB (inhibits), Smad3 (activates), Elk1 (inhibits), ATF2 (activates)
   MAPK pathways are involved in FOXOs downregulation in a JNK dependant way. No information was found about the downstream transcription factor involved in that regulation so the inhibitory effect was attributed to a joint effect (mutliplicative term) of the two effectors of JNK in the model: ELK1 and ATF2. interleukin-1β or tumour necrosis factor also caused rapid downregulation of FoxO1 via c-Jun N-terminal kinase (JNK) of which Elk1 and ATF2 are downstream effectors in the model IL-1β and TNF-α supress FOXO1 expression in chondrocytes. This effect is reflected by an inhibitory link between NF
- Dlx5: level 1 if S_25 = 1 or S_27 = 1; otherwise 0
   inputs: Smad Complex (activates), Mef2C (activates), Smad3 (inhibits)
- Sox9: level 1 if S_50 = 1 or S_23 = 1 or S_4 = 1 or S_35 = 1; otherwise 0
   inputs: Sox9 (activates), p38 (activates), NFkB (inhibits), Nkx3.2 (activates), PKA (activates)
   Phosphorylation of SOX9 by cyclic AMP-dependent protein kinase A enhances SOX9 transcriptional activity
- MMP13: level 1 if S_23 = 1 and (S_14 = 1 or S_44 = 1) or S_32 = 1 and (S_53 = 1 or S_52 = 1) or S_52 = 1 or S_55 = 1 or S_44 = 1 or S_9 = 1 or S_14 = 1 or S_25 = 1; otherwise 0
   inputs: Smad Complex (activates), JNK (activates), p38 (activates), NFkB (activates), Runx2 (activates), Smad3 (inhibits), FOXO (inhibits), Gli2 (activates), Elk1 (activates), Hif-2a (activates), ATF2 (activates)
   Various signaling pathways involving the receptor of inflammation/TAK1/Nfkb axis or the MAPK/p38, JNK and ERK1/2 axis; converge on the MMP13 gene transcription in chondrocyte MMPs mRNA increases upon treatment with Il-1beta in articular chondrocytes
- Grem1: level 1 if S_4 = 1 and not (S_11 = 1); otherwise 0
   inputs: B-catenin (inhibits), Sox9 (activates)
- Wnt: level 1 if S_9 = 1 or S_45 = 1; otherwise 0
   inputs: Gli2 (activates), Msx2 (activates)
   DKK and FRZB are antognist of Wnt
- Fgfr3: level 1 if S_4 = 1; otherwise 0
   inputs: Sox9 (activates), Elk1 (inhibits), ERK1/2 (activates)
- Gli2: level 1 if not (S_8 = 1); otherwise 0
   inputs: Fgfr3 (inhibits)
- FRZB: level 1 if S_25 = 1 and not (S_11 = 1) or S_4 = 1 and not (S_11 = 1); otherwise 0
   inputs: Smad Complex (activates), B-catenin (inhibits), Sox9 (activates), NFkB (inhibits), ATF2 (inhibits)
- Col-X: level 1 if S_11 = 1 and not (S_35 = 1) or S_14 = 1 or S_46 = 1 or S_27 = 1 or S_44 = 1; otherwise 0
   inputs: B-catenin (activates), R-Smad (activates), Mef2C (activates), Runx2 (activates), PKA (inhibits), Hif-2a (activates)
- Alk5: level 1 if S_48 = 1 or S_4 = 1 and not (S_55 = 1); otherwise 0
   inputs: Sox9 (activates), NFkB (inhibits), Smad3 (activates)
- Hif-2a: level 1 if S_55 = 1; otherwise 0
   inputs: NFkB (activates)
   Induction of HIF2α by Nfkb induces the activation of the Ihh and Runx2.axis followed by various pro-catabolic responses.
- CCND1: level 1 if S_9 = 1 or S_1 = 1 and S_48 = 1 or S_32 = 1 or S_35 = 1; otherwise 0
   inputs: PKA (activates), Smad3 (activates), FOXO (activates), Gli2 (activates), ATF2 (activates)
- Akt: level 1 if S_44 = 1; otherwise 0
   inputs: Runx2 (activates)
   Inhibition of Akt is caused by an increase in protein phosphatase 2A (PP2A)-mediated dephosphorylation (reference not chondrocyte specific) Pi3K activates Akt by phosphorylation in chondrocytes. This constitute the analbolic PI3K/Akt pathway
- IkBa: level 1 if S_55 = 1; otherwise 0
   inputs: NFkB (activates)
   Nfkb and IkBa are invovled in a negative regulatory feedback loop since Nfkb is able to promote the expression of its own inhibitor.
- PPR: level 1 if S_4 = 1 or S_9 = 1 or S_25 = 1; otherwise 0
   inputs: Smad Complex (activates), Sox9 (activates), Gli2 (activates), Stat1 (inhibits)
   PThrP signall through binding to its transmembranar receptor PPR. In the protein signalling model PTHrP activates PPR.
- Lef/tcf: level 1 if S_44 = 1 or S_11 = 1; otherwise 0
   inputs: B-catenin (activates), Runx2 (activates)
- BMP: level 1 if S_9 = 1 or S_55 = 1; otherwise 0
   inputs: NFkB (activates), Gli2 (activates)
- p38: level 1 if not (S_36 = 1); otherwise 0
   inputs: d-EF1 (inhibits)
- IGF-IR: level 1 if S_55 = 1 or S_48 = 1 or S_42 = 1; otherwise 0
   inputs: NFkB (activates), Smad3 (activates), Stat1 (activates)
- Alk1: level 1 if S_32 = 1 and S_53 = 1 and not (S_48 = 1) or S_44 = 1 and not (S_48 = 1) or S_21 = 1; otherwise 0
   inputs: JNK (activates), Lef/tcf (activates), Runx2 (activates), Smad3 (inhibits), ATF2 (activates)
- Mef2C: level 1 if S_44 = 1; otherwise 0
   inputs: Runx2 (activates)
   PTHrP induces dephosphorylation of histone deacetylase 4 (HDAC4), which promotes nuclear translocation of HDAC4 and repression of MEF2 transcriptional activity. HDAC4 has a repressive effect on MEF2C-dependant expression of Runx2
- Fgfr1: level 1 if S_44 = 1; otherwise 0
   inputs: Smad Complex (inhibits), Runx2 (activates)
   up regulation of gene expression level
- Col-II: level 1 if S_50 = 1 or S_4 = 1 or S_1 = 1; otherwise 0
   inputs: B-catenin (inhibits), Sox9 (activates), Lef/tcf (inhibits), Nkx3.2 (activates), FOXO (activates)
   Pro-inflammatory cytokines (e.g. IL-1β and TNF-α) activate signals that lead to the inhibition of Col2a1 expression
- Proteoglycans: level 1 if S_4 = 1 and not (S_55 = 1) or S_1 = 1 and not (S_55 = 1); otherwise 0
   inputs: Sox9 (activates), NFkB (inhibits), FOXO (activates)
   Upon treatment with pro-inflammatory cytokines, in particular with IL-1B, proteoglycans and GAG are not only degraded but an overall decrease of the biosynthesis is also observed in cartilage. Nfkb being the main transcriptional effector of IL-1B in the model and the production rate of proteoglycan being dependant on the gene expression, we introduce this regulatory link between Nfkb and the node for proteoglycans in the GRN
- ERK1/2: level 1 if S_27 = 1; otherwise 0
   inputs: Mef2C (activates)
- FGF: level 1 if S_44 = 1 or S_11 = 1; otherwise 0
   inputs: B-catenin (activates), Runx2 (activates)
   Promoter activation by Runx2 and B-catenin leading to FGF ligands gene expression. Migh need further refinement to distinguish between the different types of FGF ligands (FGF2, FGF18, etc..)
- PP2A: level 1 if not (S_11 = 1); otherwise 0
   inputs: B-catenin (inhibits)
   the Wnt pathway control hypertophic differentiation by antagonizing PTHrP signaling via Beta-catenin. However, PTHrP is not upregulated by the Wnt pathway, Beta-catenin would rather block the PTHrP pathway activity by targetting downstream effectors.. An important downstream effector for that pathway in our model is the PP2A protein. Therefore we included an inhibitory transcriptional interaction between beta-catenin and PP2A PP2A is the direct messenger of PKA since PKA activates it by phosphorylation. When activated, PP2A subesquently modulates other downtream molecules
- d-EF1: level 1 if S_48 = 1 and not (S_25 = 1) or S_55 = 1 or S_52 = 1 or S_46 = 1 and not (S_25 = 1); otherwise 0
   inputs: Smad Complex (inhibits), R-Smad (activates), NFkB (activates), Smad3 (activates), Elk1 (activates)
- IGFI: level 1 if S_35 = 1 or S_55 = 1; otherwise 0
   inputs: NFkB (activates), PKA (activates)
- Ihh: level 1 if S_44 = 1 or S_55 = 1 or S_41 = 1 and not (S_8 = 1 or S_36 = 1) or S_25 = 1 or S_38 = 1 and not (S_36 = 1); otherwise 0
   inputs: Smad Complex (activates), NFkB (activates), Runx2 (activates), d-EF1 (inhibits), ATF4 (activates), Fgfr3 (inhibits), Ihh (activates)
- DKK1: level 1 if S_25 = 1 and not (S_11 = 1) or S_4 = 1 and not (S_11 = 1); otherwise 0
   inputs: Smad Complex (activates), B-catenin (inhibits), Sox9 (activates), NFkB (inhibits), ATF2 (inhibits)
- Runx2: level 1 if S_44 = 1 and not (S_50 = 1 and S_25 = 1 or S_45 = 1 or S_35 = 1) or S_2 = 1 or S_9 = 1 and not (S_50 = 1 and S_25 = 1 or S_45 = 1) or S_27 = 1 or S_21 = 1 and not (S_50 = 1 and S_25 = 1) or S_52 = 1 and not (S_50 = 1 and S_25 = 1 or S_45 = 1 or S_35 = 1) or S_14 = 1; otherwise 0
   inputs: Smad Complex (activates), Dlx5 (activates), Mef2C (activates), Lef/tcf (activates), Nkx3.2 (inhibits), Runx2 (activates), PKA (inhibits), Gli2 (activates), Elk1 (activates), Msx2 (inhibits), Hif-2a (activates)
   HDAC4 represses Runx2 expression at the gene level. This occurs indirectly by acting as a corepressor of MEF2C transcription factor. This action is modeled by inhibtiion of MEF2C protein activity by HDAC4 at the PPI level PTHrP inhibits Runx2 expression through PKA/CREB2 pathway. In the model, this is translated by direct inhibition of Runx2 at the gene expressio
- Msx2: level 1 if S_25 = 1 or S_45 = 1 or S_48 = 1; otherwise 0
   inputs: Smad Complex (activates), Dlx5 (inhibits), Smad3 (activates), Msx2 (activates)
   Dlx5 stimulates Runx2 activity and negatively regulates Msx2 activity. Evidence suggests Dlx5 might achieve these effects through interfering with interactions between Msx2 and Runx2 (Dodig et al., 1999).
- R-Smad: level 1 if S_36 = 1 and not (S_38 = 1); otherwise 0
   inputs: d-EF1 (activates), ATF4 (inhibits)
   BMP binds to Type II receptors which activates type I receptors and subsequently activates R-smads by phosphorylation
- Smad7: level 1 if S_42 = 1 or S_48 = 1 or S_55 = 1 or S_25 = 1; otherwise 0
   inputs: Smad Complex (activates), NFkB (activates), Smad3 (activates), Stat1 (activates)
- Nkx3.2: level 1 if S_35 = 1 or S_4 = 1; otherwise 0
   inputs: Sox9 (activates), PKA (activates)
- Infl. cytokines: level 1 if S_55 = 1 or S_32 = 1 and (S_53 = 1 or S_52 = 1); otherwise 0
   inputs: JNK (activates), NFkB (activates), Elk1 (activates), ATF2 (activates)
   Pro-inflammatory cytokines are involved in a positive feedback loop. These cytokines activate the IRAL/TAK1/ NF-kB axis. Nfkb upregulates the epression of numerous chemokines and pro-inflammatory cytokines. Moreover MAPK pathways, activated by pro-inflmmatory cytokines, promote production of MMP13 and regulate the expression of pro-inflammatory cytokines such as TNFα and IL-1 MAPK pathways (Ras-ERK-Elk1/ JNK-ATF2) converge to upregulates expression of pro-inflammatory cytokines,such as TNFα and IL-1, during osteoarthritis
- R_inflam: level 1 if not (S_1 = 1); otherwise 0
   inputs: FOXO (inhibits)
- SOCS: level 1 if S_8 = 1 or S_24 = 1; otherwise 0
   inputs: IGF-IR (activates), Fgfr3 (activates)
   Insulin-like growth factors related pathway may lead to the induction of SOCS, which inhibits the JAK/STAT axis in return; as a feedback inhibition.
- PTHrP: level 1 if S_4 = 1 or S_48 = 1 or S_9 = 1 and S_4 = 1; otherwise 0
   inputs: Sox9 (activates), Smad3 (activates), Gli2 (activates)
- PI3K: level 1 if S_44 = 1; otherwise 0
   inputs: Runx2 (activates)
- TGF-beta: level 1 if S_9 = 1 or S_48 = 1 and not (S_52 = 1); otherwise 0
   inputs: Smad3 (activates), Gli2 (activates), Elk1 (inhibits)